Reactions and enzymes of one metabolic pathway
- long-chain-3-hydroxyacyl-CoA dehydrogenase (EC 1.1.1.211) [Homo sapiens HADHA; Mus musculus Hadha]; 3-hydroxyacyl-CoA dehydrogenase (EC 1.1.1.35) [Homo sapiens EHHADH, HSD17B10, HADH; Mus musculus Ehhadh, Hsd17b10, Hadh; Escherichia coli K-12 fadB, fadJ; Arabidopsis thaliana AIM1, MFP2; Bacillus subtilis subsp. subtilis str. 168 fadN]; acetoacetyl-CoA reductase (EC 1.1.1.36);  (EC 1.1.1.M19): (S)-3-hydroxyacyl-CoA + NAD+ = 3-oxoacyl-CoA + NADH + H+
   note: general reaction   the enzyme ec 1.1.1.35 has broad specificity to acyl chain-length, while ec 1.1.1.211 is long-chain specific; natural substrates, generic
   ids: KEGG R01778; MetaCyc OHACYL-COA-DEHYDROG-RXN,RXN66-485; BRENDA BR29255,BS370795,BS394813
- enoyl-CoA hydratase 2 (EC 4.2.1.119) [Homo sapiens HSD17B4; Mus musculus Hsd17b4; Saccharomyces cerevisiae S288C FOX2; Arabidopsis thaliana ECH2]; very-long-chain (3R)-3-hydroxyacyl-CoA dehydratase (EC 4.2.1.134) [Homo sapiens HACD1, HACD2, HACD3, HACD4; Mus musculus Hacd1, Hacd2, Hacd3, Hacd4; Saccharomyces cerevisiae S288C PHS1; Arabidopsis thaliana PAS2]; enoyl-CoA hydratase (EC 4.2.1.17) [Homo sapiens HADHA, ECHS1, EHHADH; Mus musculus Hadha, Echs1, Ehhadh; Escherichia coli K-12 fadB, fadJ, paaF; Arabidopsis thaliana AIM1, ECHIA, At4g16800, MFP2; Bacillus subtilis subsp. subtilis str. 168 fadB]; medium-chain-enoyl-CoA hydratase (EC 4.2.1.74); no enzyme assigned: (3S)-3-hydroxyacyl-CoA = trans-2(or 3)-enoyl-CoA + H2O
   note: natural substrates, generic
   ids: KEGG R02685; MetaCyc ENOYL-COA-HYDRAT-RXN,RXN-19190,RXN-7699; BRENDA BR3387,BR48986,BS406348,BS419277
-  (EC 6.2.1): 2,3,4-saturated fatty acid + coenzyme A + ATP = 2,3,4-saturated fatty acyl CoA + diphosphate + AMP
   note: natural substrates, generic
   ids: MetaCyc ACYLCOASYN-RXN
- acetyl-CoA C-acyltransferase (EC 2.3.1.16) [Homo sapiens HADHB, SCP2, ACAA1, ACAA2; Mus musculus Hadhb, Scp2, Acaa1a, Acaa1b, Acaa2; Saccharomyces cerevisiae S288C POT1; Escherichia coli K-12 fadA, fadI; Arabidopsis thaliana KAT1, PED1, KAT5; Bacillus subtilis subsp. subtilis str. 168 fadA]: 2,3,4-saturated fatty acyl CoA + acetyl-CoA = 2,3,4-saturated 3-oxoacyl-CoA + coenzyme A
   note: natural substrates, generic
   ids: MetaCyc KETOACYLCOATHIOL-RXN
- acyl-CoA oxidase (EC 1.3.3.6) [Homo sapiens ACOX1, ACOX2, ACOX3; Mus musculus Acox1, Acox2, Acox3; Saccharomyces cerevisiae S288C POX1; Arabidopsis thaliana ACX1.2, ACX3.2, ACX1, ACX2, ACX3, ACX4, At3g06690]: 2,3,4-saturated fatty acyl CoA + dioxygen = (2E)-2-enoyl-CoA + hydrogen peroxide
   note: natural substrates, generic
   ids: MetaCyc RXN-11026
Gene names in square brackets are Swiss-Prot proteins with that EC number.

Pathway: fatty acid beta-oxidation II (plant peroxisome) (MetaCyc pathway; reactions matched in BKMS-react)